Biotransformation rule bt0227: Acylsulfonate -> Carboxylate + HSO3- (EAWAG-BBD)

Aerobic Likelihood: Neutral
EAWAG-BBD Reaction(s):
- 3-Sulfocatechol (Oc1cccc(c1O)S([O-])(=O)=O) + O2 + H2 => 2-Hydroxymuconate (O\C(=C\C=C/C([O-])=O)C([O-])=O) + HSO3- + 2H+; catalysed by catechol 2,3-dioxygenase (EC 1.13.11.2); rule bt0008: vic-Dihydroxybenzenoid to extradiol ring cleavage; reference: Junker F, Field JA, Bangerter F, Ramsteiner K, Kohler HP, Joannou CL, Mason JR, Leisinger T, Cook AM. Biochem J (1994) 300 ( Pt 2): 429-36.